SERPIND1
Organism: Homo sapiens
Protein name: Heparin cofactor 2

Receptors in cell-cell communication lists:
LRP1 (Prolow-density lipoprotein receptor-related protein 1): listed by ConnectomeDB2025; PMID 8626456